Organisms with evidence: Sterculia foetida
Source: PlantCyc 17.0

Reaction steps:
1. S-adenosyl-L-methionine + a [phospholipid]-oleate => a [phospholipid]-cis-9,10-methyleneoctadecanoate + S-adenosyl-L-homocysteine + H+ (EC 2.1.1.79)
   enzyme: cyclopropane synthase [Sterculia foetida], encoded by SfCPA-FAS
2. a [phospholipid]-cis-9,10-methyleneoctadecanoate + dioxygen + a reduced two electron carrier => a [phospholipid]-sterculate + H2O + an oxidized electron carrier (EC 1.14.19)
   no enzyme is linked to this step in the database

Genes (1): SfCPA-FAS

The pathway described above is: sterculate biosynthesis

Identifier: PWY-4942
Pathway class: Cyclopropane Fatty Acid Biosynthesis
Linked pathways: oleate -> oleate biosynthesis I (plants)
Expected taxonomic range: Embryophyta
References: PMID 12562759, 11997456

Summary:
Cyclopropane fatty acids (CPA-FAs), unusual fatty acids containing three-carbon cyclic rings, are found in both bacteria and plants. One striking difference between the bacteria CPA-FAs and the plant CPA-FAs is that the bacteria CPA-FAs are normally esterified at the sn-2 position of phosphatidylethanolamine, whereas the plant CPA-FAs are preferentially esterified at the sn-1 position of phosphatidylcholine. The desaturated products of CPA-FAs, cyclopropene fatty acids (CPE-FAs), are only reported in plants. In plants, CPA-FAs are usually less abundant than CPE-FAs. CPA-FAs and CPE-FAs are distributed across several plant orders, most notably Malvales. CPE-FAs possibly function as anti-fungal agents of plants. Feeding animals with CPE-FA-containing oilseeds, such as cotton seed meal, causes physiological disorders due to the fact that CPE-FAs are strong inhibitors of fatty acid desaturases in animals. There are desires in both reducing the CPE-FAs contents from feeding oilseeds and increasing the CPE-FAs contents in industrial oleochemical applications. EST profile of the Sterculia foetida cyclopropane synthase indicates a correlation of gene expression and high seed sterculic acid content. Our knowledge of the plant pathway of cyclopropane and cyclopropene biosynthesis mainly came from studies of Sterculia foetida, a tropical tree whose seed oil contains 65-78% CPE-FAs, mainly sterculic acids. In-vivo labeling experiments and in-vitro enzyme assay indicate that S-adenosylmethionine is the methylene donor for the synthesis of dihydrosterculic acid from oleic acid. The synthesized dihydrosterculic acid was only detected in phosphatidylcholine (predominantly on the sn-1 position), not in other phospholipids. Phosphatidylcholine is the direct substrate of cyclopropane synthase. Dihydrosterculic acid is further desaturated to sterculic acid by cyclopropane desaturase. Cyclopropane desaturase has not been characterized to date. It is interesting to note that even though dihydrosterculic acid is predominantly esterified at the sn-1 position, sterculic acid is equally distributed on sn-1 and sn-2 positions of phosphatidylcholine. It suggests that the dihydrosterculic acid synthesized at the sn-1 position may be removed from the sn-1 before further desaturation, and is subsequently re-incorporated into the sn-2 position.
